MNXR94728: 2,3-diaminopropionate transport via diffusion

Reaction: 3-aminoalanine (MNXM741395) [side 1] = 3-aminoalanine (MNXM741395) [side 2]
Mass and charge balanced. Transport between compartments.
Compounds:
- 3-aminoalanine (MNXM741395; chebi:18383), C3H8N2O2, charge 0, SMILES NCC(N)C(=O)O

The same reaction in each source database:
- BiGG 23DAPPAtex (2,3-diaminopropionate transport via diffusion): 2,3-diaminopropionate [periplasm] = 2,3-diaminopropionate [extracellular]
- BiGG D23APt: 2,3-diaminopropionate [cytosol] = 2,3-diaminopropionate [extracellular]
- BiGG EX_23dappa_e (2,3-diaminopropionate exchange): 2,3-diaminopropionate [model boundary] = 2,3-diaminopropionate [extracellular]
- ModelSEED rxn07930 (2,3-diaminopropionate transport via diffusion; 23DAPPAtex): 2,3-Diaminopropionate [inside] = 2,3-Diaminopropionate [outside]
